# cyclic AMP
Type: metabolite

Targets:
CNGA2 [Cnga2] (activator, agonist; pEC50 4.2-4.3; rat; PMID 10377344, 7522482, 7522325, 22786723)
CNGA3 [Cnga3] (activator, agonist; pKd 3.6; rat; PMID 11387380)
CNGA3 [CNGA3] (activator, agonist; pKd 2.9; human; PMID 8814292, 12730238)
HCN1 [Hcn1] (activator, agonist; pKd 7.2; mouse; PMID 11331358, 11524455)
HCN2 [Hcn2] (activator, agonist; pKi 6.3; mouse; PMID 9634236)